Operon: Maltodextrins and Maltose Transport VI (SMP0002253, PW002321)

Organism: Escherichia coli
Category: Protein Pathway / Gene Regulatory; Transport/Degradation; Cellular Response

Summary:
The maltodextrins and maltose transport operon consist of the genes malE, malF, malG. This operon's transcription is activated by Fis DNA-binding transcriptional dual regulator)binding to either 52 or -116. Transcription can also be activated by MalT-Maltotriose-ATP DNA-binding transcriptional activator binding to -41.5, -51.5, -197.5, -207.5, or -231.5. Transcription can also be activated by CRP-cAMP DNA-binding transcriptional dual regulator binding to -76.5, -105.5, -139.5, or -171.5. The repression of transcription of this operon regulated by CreB-Phosphorylated DNA-binding transcriptional regulator binding to 18.5

Reactions:
1. RNA polymerase sigma 70 (rpoC, rpoB, rpoA, rpoD) => RNA polymerase sigma 70 (rpoC, rpoB, rpoA, rpoD) (the change is not specified)
2. RNA polymerase sigma 70 (rpoC, rpoB, rpoA, rpoD) => Promoter + RNA polymerase sigma 70 (rpoC, rpoB, rpoA, rpoD)
3. mal regulon transcriptional activator (malT) + Maltotriose + Adenosine triphosphate => mal regulon transcriptional activator (malT)

Proteins:
DNA-directed RNA polymerase subunit beta (rpoB, P0A8V2); DNA-directed RNA polymerase subunit beta' (rpoC, P0A8T7); RNA polymerase, sigma 70 (sigma D) factor (rpoD, P00579); DNA-directed RNA polymerase subunit alpha (rpoA, P0A7Z4); mal regulon transcriptional activator (malT, P06993)

Metabolites:
Adenosine triphosphate; Maltotriose

References:
PMID 11350954, PMID 6417341, PMID 9529892, PMID 17768236, PMID 2836810, PMID 14529615, PMID 1569008, PMID 2664421, PMID 2538630, PMID 11013224, PMID 2016744, PMID 9000616, PMID 1824723, PMID 6266829, PMID 8265357, PMID 9278503, PMID 6379605, PMID 2235479, PMID 323055, PMID 6287430, PMID 6278450